EC 5.3.4.1: protein disulfide-isomerase (BRENDA) (part 1 of 20)
Reaction: catalyses the rearrangement of -S-S- bonds in proteins
Class: Isomerases > Intramolecular oxidoreductases > Transposing S-S bonds
Synonyms: More, S-S rearrangase, PDI, Reduced ribonuclease reactivating enzyme, Disulfide interchange enzyme, Rearrangease, P58, DsbA, PDIp, Thyroid hormone-binding protein, DsbC, DsbD, Protein disulphide isomerase, 5'-MD, 58 kDa glucose regulated protein, 58 kDa microsomal protein, CaBP1, CaBP2, Cellular thyroid hormone binding protein, Disulfide isomerase ER-60, endoplasmic reticulum protein EUG1, ER58, ERp-72 homolog, ERp57, ERP59, ERP60, ERp72, HIP-70, Iodothyronine 5'-monodeiodinase, P55, Protein disulfide isomerase P5, Protein disulfide isomerase-related protein, Protein ERp-72, R-cognin, Retina cognin, Thyroxine deiodinase, PDI I, PDI II, DsbG, ERcalcistorin/protein-disulfide isomerase, ERp18, ECaSt/PDI, yPDI, gPDI-2, gPDI-3, protein disulfide isomerase 3, gPDI-1, fibronectin, P5, protein disulfide isomerase, disulfide-bond isomerase, protein disulfide oxidoreductase, disulfide isomerase, disulfide bond isomerase, PDILT, protein disulfide isomerase-like protein of the testis, PDI-related protein, RB60, protein disulfide isomerase-related chaperone Wind, DbsG, PDI1, Eug1p, Mpd1p, Mpd2p, Eps1p, DsbB, multifunctional protein disulfide isomerase, PDIA2, PDIA4, BPA-binding protein, thiol-protein oxidoreductase, protein disulfide isomerase-1, HlPDI-1, protein disulfide isomerase-2, HlPDI-2, protein disulfide isomerase-3, HlPDI-3, ERp27, disulfide bond-forming enzyme, protein-disulfide isomerase, pdi-15, pdi-40, pdi-47, pdi-52, cotyledon-specific chloroplast biogenesis factor CYO1, CYO1, Dsb, ERp28, PDIA1, Ero1, PDIL-1, PDIL-2, protein disulfide isomerase-P5, PDIA3, PDI-P5, ER protein 57, ERP-57, protein disulfide isomerase A3, protein disulfide isomerase A1, protein disulfide isomerase associated 3, pancreas-specific protein disulfide isomerase, anterior gradient homolog 2, AGR2, protein disulfide-isomerase A4, PDIr, ERp44, PDI2, PDIL2-3, PDIL1-1, PDI A4, ERdj5, SSO0192, SsPDO, protein disulfide isomerase 2, Erp, Erp46, protein disulfide isomerase A5, TXNDC5, ER60, protein disulfide isomerase A6, PDIA6, PDIL2, PDIL3A, PDIL4D, protein disulfide isomerase-8, PDI8, protein disulfide reductase/isomerase, PDIL1;1, protein disulfide isomerase 1, ERp5, PDI7, protein disulfide isomerase-11, PDI11, PDI-1a, PDI-M, PDI-A, PDIL5A, PDIL1Aalpha, PDIL1B

Protein:
- Bos taurus, Homo sapiens, Rattus norvegicus, Escherichia coli, Klebsiella aerogenes, Methylophilus methylotrophus, Proteus mirabilis, Providencia sp., Pseudomonas aeruginosa, Pseudomonas stutzeri, Gallus gallus, Triticum aestivum, Ovis aries, Mus musculus, Canis lupus familiaris, Ricinus communis, Humicola insolens, Aspergillus niger, Schistosoma mansoni, Glycine max, Oryctolagus cuniculus, Saccharomyces cerevisiae, Chlamydomonas reinhardtii, Mammalia, Dickeya chrysanthemi, Bacteria, eukaryota, Trypanosoma brucei, Sus scrofa, Echinoidea, Saccharomyces cerevisiae trg1/TRG1, Pyrococcus furiosus, Drosophila melanogaster, Chlamydomonas reinhardtii 2137a, Cricetulus griseus, Neospora caninum, Oldenlandia affinis, Arabidopsis thaliana, Bombyx mori, Entamoeba histolytica, Homo sapiens ATCC 6706839, Leishmania major, Leishmania major MHOM/TN/94/GLC94, Angiostrongylus cantonensis, Mesocricetus auratus, Botrytis cinerea, Phytophthora parasitica, Populus trichocarpa x Populus deltoides, Conus planorbis [Freedman 1988, Barth 1988, Koivu 1987, Pihlajaniemi 1987, Kaetzel 1987, Darby 1995, Lambert 1985, Hillson 1984, Lambert 1984, De Azevedo 1984, Brockway 1984, Lambert 1983, Mills 1983, Lambert 1982, Brockway 1982, Roden 1982, Hillson 1980, Paver 1988a, Freedman 1989a, Chen 1995, Shimoni 1995, Bourdi 1995, Coughlan 1996, Gilbert 1991, Paver 1988b]
- further papers [Rowling 1994, Sugiyama 1993, Ngiam 1997, Finken 1994, Freedman 1989b, Darby 1996, Desilva 1996, Kainuma 1995, Lebeche 1994, Webster 1995, Parry 1995, Myllylä 1983, Hawkins 1991, Kaska 1990, Safran 1991, Gilbert 1998, Kajino 1998, Wunderlich 1993, Mizunaga 1990, Shevchik 1994, Kaderbhai 1985, Drazic 1977, Elliott 1998, Tsibris 1989, Horiuchi 1989]
- further papers [Noiva 1994, Ohba 1977, Guddat 1998, Freeman 1994, Kivirikko 1987, Wang 1999, Milev 1999, Churchich 1999, Horibe 2001, Narindrasorasak 2003, Essex 1999, Sideraki 2000, Essex 2001, Churchich 2000, Sun 2000, Katiyar 2001, Mayumi 2000, Tsai 2001, Lumb 2002, Darby 1999, Fujita 2001, Horibe 2002, Markus 1999, Lucero 1999, Cheung 1999]
- further papers [Langenbach 1999, Klappa 2000, Shao 2000, Nardai 2001, Winter 2002, Gallina 2002, Alanen 2003, Barbouche 2003, Schwaller 2003, Pirneskoski 2004, Kemmink 1999, VanderWaal 2002, Westphal 1999, Shin 2000, Lappi 2003, Wang 2002, Ruoppolo 2003, Banaszak 2004, Kimura 2004, Bellisola 2004, Wilkinson 2004, Liu 2004, Tian 2006, Pedone 2004, Barnewitz 2004]
- further papers [Tian 2004, Xiao 2004, Berkmen 2005, Wilkinson 2005, Zhao 2005, Heras 2004, Levitan 2005, Solovyov 2004, Bell 2007, Ado 2006, Conant 2007, Winter 2007, Ellerman 2006, Mueller 2008, Gruber 2007, Versteeg 2007, Nohara 2007, Schultz-Norton 2006, Alergand 2006, Gruber 2006, Appenzeller-Herzog 2008, Rancy 2008, Raturi 2008, Lu 2008a, Gruber 2009]

References:
[Freedman 1988] Freedman, R.B.; Hawkins, H.C.; Murant, S.J.; Reid, L. Protein disulphide-isomerase: a homologue of thioredixin implicated in the biosynthesis of secretory proteins (1988), Biochem. Soc. Trans., 16, 96-99.
[Barth 1988] Barth, P.T.; Bust, C.; Hawkins, H.C.; Freedman, R.B. Protein disulphide-isomerase activity in bacterial osmotic shock preparations (1988), Biochem. Soc. Trans., 16, 57.
[Koivu 1987] Koivu, J.; Myllylä, R.; Kivirikko, K.I. A simple procedure for the isolation of protein disulphide-isomerase (1987), Biochem. J., 237, 237-239.
[Pihlajaniemi 1987] Pihlajaniemi, T.; Helaakoski, T.; Tasanen, K.; Myllylä, R.; Huhtala, M.L.; Koivu, J.; Kivirikko, K.I. Molecular cloning of the beta-subunit of human prolyl 4-hydroxylase. This subunit and protein disulfide isomerase are products of the same gene (1987), EMBO J., 6, 643-649.
[Kaetzel 1987] Kaetzel, C.S.; Rao, C.K.; Lamm, M.E. Protein disulphide-isomerase from human placenta and rat liver (1987), Biochem. J., 241, 39-47.
[Darby 1995] Darby, N.J.; Creighton, T.E. Functional properties of the individual thioredoxin-like domains of protein disulfide isomerase (1995), Biochemistry, 34, 11725-11735.
[Lambert 1985] Lambert, N.; Freedman, R.B. The latency of rat liver microsomal protein disulphide-isomerase (1985), Biochem. J., 228, 635-645.
[Hillson 1984] Hillson, D.A.; Lambert, N.; Freedman, R.B. Formation and isomerization of disulfide bonds in proteins: protein disulfide-isomerase (1984), Methods Enzymol., 107, 281-294.
[Lambert 1984] Lambert, N.; Freedman, R.B. Chemical modification of essential residues in purified rat liver protein disulphide-isomerase (1984), Biochem. Soc. Trans., 12, 1042.
[De Azevedo 1984] De Azevedo, G.M.V.; Brockway, B.E.; Freedman, R.B.; Greenwell, P.; Roden, L.T. Protein disulphide-isomerase of mature and developing wheat (1984), Biochem. Soc. Trans., 12, 1043.
[Brockway 1984] Brockway, B.E.; Freedman, R.B. Protein disulphide-isomerase of chick-embryo tendon (1984), Biochem. J., 219, 51-59.
[Lambert 1983] Lambert, N.; Freedman, R.B. Structural properties of homogeneous protein disulphide-isomerase from bovine liver purified by a rapid high-yielding procedure (1983), Biochem. J., 213, 225-234.
[Mills 1983] Mills, E.N.C.; Lambert, N.; Freedman, R.B. Identification of protein disulphide-isomerase as a major acidic polypeptide in rat liver microsomal membranes (1983), Biochem. J., 213, 245-248.
[Lambert 1982] Lambert, N.; Freedman, R.B. Modified procedure for rapid purification of protein disulphide-isomerase from bovine liver (1982), Biochem. Soc. Trans., 10, 113-114.
[Brockway 1982] Brockway, B.E.; Foster, S.J.; Freedman, R.B.; Hillson, D.A. The distribution of protein disulphide-isomerase activity in mammalian tissues (1982), Biochem. Soc. Trans., 10, 115-116.
[Roden 1982] Roden, L.T.; Miflin, B.J.; Freedman, R.B. Protein disulphide-isomerase is located in the endoplasmic reticulum of developing wheat endosperm (1982), FEBS Lett., 138, 121-124.
[Hillson 1980] Hillson, D.A.; Freedman, R.B. Resolution of protein disulphide-isomerase and glutathione-insulin transhydrogenase activities by covalent chromatography (1980), Biochem. J., 191, 373-388.
[Paver 1988a] Paver, J.L.; Freedman, R.B.; Parkhouse, R.M.E. Induction of protein disulphide-isomerase during lymphocyte activation and maturation (1988), Biochem. Soc. Trans., 16, 56.
[Freedman 1989a] Freedman, R.B. Protein disulfide isomerase: multiple roles in the modification of nascent secretory proteins (1989), Cell, 57, 1069-1072.
[Chen 1995] Chen, K.; Detwiler, T.C.; Essex, D.W. Characterization of protein disulfide isomerase released from activated platelets (1995), Br. J. Haematol., 90, 425-431.
[Shimoni 1995] Shimoni, Y.; Zhu, X.; Levanony, H.; Segal, G.; Galili, G. Purification, characterization, and intracellular localization of glycosylated protein disulfide isomerase from wheat grains (1995), Plant Physiol., 108, 327-335.
[Bourdi 1995] Bourdi, M.; Demady, D.; Martin, J.L.; Jabbour, S.K.; Martin, B.M.; George, J.W.; Pohl, L.R. cDNA cloning and baculovirus expression of the human liver endoplasmic reticulum P58: characterization as a protein disulfide isomerase isoform, but not as a protease or a carnitine acyltransferase (1995), Arch. Biochem. Biophys., 323, 397-403.
[Coughlan 1996] Coughlan, S.J.; Hastings, C.; Winfrey, R.J. Molecular characterization of plant endoplasmic reticulum. Identification of protein disulfide-isomerase as the major reticuloplasmin (1996), Eur. J. Biochem., 235, 215-224.
[Gilbert 1991] Gilbert, H.F.; Kruzel, M.L.; Lyles, M.M.; Harper, J.W. Expression and purification of recombinant rat protein disulfide isomerase from Escherichia coli (1991), Protein Expr. Purif., 2, 194-198.
[Paver 1988b] Paver, J.L.; Freedman, R.B.; Hortsch, M.; Meyer, D. Specific release of protein disulphide-isomerase from pancreatic microsomal membranes (1988), Biochem. Soc. Trans., 16, 58.
[Rowling 1994] Rowling, P.J.E.; McLaughlin, S.H.; Pollock, G.S.; Freedman, R.B. A single purification procedure for the major resident proteins of the ER lumen: endoplasmin, BiP, calreticulin, and protein disulfide isomerase (1994), Protein Expr. Purif., 5, 331-336.
[Sugiyama 1993] Sugiyama, H.; Idekoba, C.; Kajino, T.; Hoshino, F.; Asami, O.; Yamada, Y.; Udaka, S. Purification of protein disulfide isomerase from a thermophilic fungus (1993), Biosci. Biotechnol. Biochem., 57, 1704-1707.
[Ngiam 1997] Ngiam, C.; Jeenes, D.J.; Archer, D.B. Isolation and characterisation of a gene encoding protein disulphide isomerase, pdiA, from Aspergillus niger (1997), Curr. Genet., 31, 133-138.
[Finken 1994] Finken, M.; Sobek, A.; Symmons, P.; Kunz, W. Characterization of the complete protein disulfide isomerase gene of Schistosoma mansoni and identification of the tissue of its expression (1994), Mol. Biochem. Parasitol., 640, 135-144.
[Freedman 1989b] Freedman, R.B.; Bulleid, N.J.; Hawkins, H.C.; Paver, J.L. Role of protein disulphide-isomerase in the expression of native proteins (1989), Biochem. Soc. Symp., 55, 167-192.
[Darby 1996] Darby, N.J.; Kemmink, J.; Creighton, T.E. Identifying and characterizing a structural domain of protein disulfide isomerase (1996), Biochemistry, 35, 10517-10528.
[Desilva 1996] Desilva, M.G.; Lu, J.; Donadel, G.; Modi, W.S.; Xie, H.; Notkins, A.L.; Lan, M.S. Characterization and chromosomal localization of a new protein disulfide isomerase, PDIp, highly expressed in human pancreas (1996), DNA Cell Biol., 15, 9-16.
[Kainuma 1995] Kainuma, K.; Ookura, T.; Kawamura, Y. Purification and characterization of protein disulfide isomerase from soybean (1995), J. Biochem., 117, 208-215.
[Lebeche 1994] Lebeche, D.; Lucero, H.A.; Kaminer, B. Calcium binding properties of rabbit liver protein disulfide isomerase (1994), Biochem. Biophys. Res. Commun., 202, 556-561.
[Webster 1995] Webster, P.A.; Pioli, D.; Tuite, M.F.; Freedman, R.B. Properties and cellular functions of related yeast ER proteins protein disulphide-isomerase and Eug1p (1995), Biochem. Soc. Trans., 23, 66S.
[Parry 1995] Parry, J.W.I.; Clark, J.R.; Tuite, M.F.; Freedman, R.B. The expression in E. coli and purification of isolated non-thioredoxin-like domains of human PDI (1995), Biochem. Soc. Trans., 23, 71S.
[Myllylä 1983] Myllylä, R.; Koivu, J.; Pihlajaniemi, T.; Kivirikko, K.I. Protein disulphide-isomerase activity in various cells synthesizing collagen (1983), Eur. J. Biochem., 134, 7-11.
[Hawkins 1991] Hawkins, H.C.; Freedman, R.B. The reactivities and ionization properties of the active-site dithiol groups of mammalian protein disulphide-isomerase (1991), Biochem. J., 275, 335-339.
[Kaska 1990] Kaska, D.D.; Kivirikko, K.I.; Myllylä, R. Purification and characterization of protein disulfide-isomerase from the unicellular green alga Chlamydomonas reinhardii (1990), Biochem. J., 268, 63-68.
[Safran 1991] Safran, M.; Leonard, J.L. Characterization of a N-bromoacetyl-L-thyroxine affinity-labeled 55-kilodalton protein as protein disulfide isomerase in cultured glial cells (1991), Endocrinology, 129, 2011-2016.
[Gilbert 1998] Gilbert, H.F. Protein disulfide isomerase (1998), Methods Enzymol., 290, 26-50.
[Kajino 1998] Kajino, T.; Miyazaki, C.; Asami, O.; Hirai, M.; Yamada, Y.; Udaka, S. Thermophilic fungal protein disulfide isomerase (1998), Methods Enzymol., 290, 50-59.
[Wunderlich 1993] Wunderlich, M.; Jaenicke, R.; Glockshuber, R. The redox properties of protein disulfide isomerase (DsbA) of Escherichia coli results from a tense conformation of its oxidized form (1993), J. Mol. Biol., 233, 559-566.
[Mizunaga 1990] Mizunaga, T.; Katakura, Y.; Miura, T.; Maruyama, Y. Purification and characterization of yeast protein disulfide isomerase (1990), J. Biochem., 108, 846-851.
[Shevchik 1994] Shevchik, V.E.; Condemine, G.; Robert-Baudouy, J. Characterization of DsbC, a periplasmic protein of Erwinia chrysantemi and Escherichia coli with disulfide isomerase activity (1994), EMBO J., 13, 2007-2012.
[Kaderbhai 1985] Kaderbhai, M.A.; Austen, B.M. Studies on the formation of intrachain disulphide bonds in newly biosynthesised bovine prolactin (1985), Eur. J. Biochem., 153, 167-178.
[Drazic 1977] Drazic, M.; Cottrell, R.C. Some properties of the membrane-bound and solubilised forms of the protein disulphide isomerase of rat liver microsomes (1977), Biochim. Biophys. Acta, 484, 476-485.
[Elliott 1998] Elliott, J.G.; Oliver, J.D.; Volkmer, J.; Zimmermann, R.; High.S. In vitro characterisation of the interaction between newly synthesised proteins and a pancreatic isoform of protein disulphide isomerase (1998), Eur. J. Biochem., 252, 372-377.
[Tsibris 1989] Tsibris, J.C.M.; Hunt, L.T.; Ballejo, G.; Barker, W.C.; Toney, L.J.; Spellacy, W.N. Selective inhibition of protein disulfide isomerase by estrogens (1989), J. Biol. Chem., 264, 13967-13970.
[Horiuchi 1989] Horiuchi, R.; Yamauchi, K.; Hayashi, H.; Koya, S.; Takeuchi, Y.; Kato, K.; Kobayashi, M.; Takikawa, H. Purification and characterization of 55-kDa protein with 3,5,3'-triiodo-L-thyronine-binding activity and protein disulfide-isomerase activity from beef liver membrane (1989), Eur. J. Biochem., 183, 529-538.
[Noiva 1994] Noiva, R. Enzymatic catalysis of disulfide formation (1994), Protein Expr. Purif., 5, 1-13.
[Ohba 1977] Ohba, H.; Harano, T.; Omura, T. Presence of two different types of protein-disulphide isomerase on cytoplasmic and luminal surfaces of endoplasmic reticulum of rat liver (1977), Biochem. Biophys. Res. Commun., 77, 830-836.
[Guddat 1998] Guddat, L.W.; Bardwell, J.C.A.; Martin, J.L. Crystal structures of reduced and oxidized DsbA: investigation of domain motion and thiolate stabilization (1998), Structure, 6, 757-767.
[Freeman 1994] Freeman, R.B.; Hirst, T.R.; Tuite, M.F. Protein disulphide isomerase: building bridges in protein folding (1994), Trends Biochem. Sci., 19, 331-336.
[Kivirikko 1987] Kivirikko, K.I.; Myllylä, R. Recent developments in posttranslational modification: intracellular processing (1987), Methods Enzymol., 144, 96-114.
[Wang 1999] Wang, X.Q.; Gui, L.L.; Dai, Y.; Wang, C.C.; Chang, W.R.; Liang, D.C. Purification, crystallization and preliminary crystallographic studies on the N-terminal fragment of human protein disulfide isomerase (1999), Acta Crystallogr. Sect. D, 55, 1958-1960.
[Milev 1999] Milev, Y.; Essex, D.W. Protein disulfide isomerase catalyzes the formation of disulfide-linked complexes of thrombospondin-1 with thrombin-antithrombin III (1999), Arch. Biochem. Biophys., 361, 120-126.
[Churchich 1999] Churchich, J.E. Retinol, a probe of conformational changes in protein disulfide isomerase (1999), Biochem. Biophys. Res. Commun., 261, 41-45.
[Horibe 2001] Horibe, T.; Nagai, H.; Sakakibara, K.; Hagiwara, Y.; Kikuchi, M. Ribostamycin inhibits the chaperone activity of protein disulfide isomerase (2001), Biochem. Biophys. Res. Commun., 289, 967-972.
[Narindrasorasak 2003] Narindrasorasak, S.; Yao, P.; Sarkar, B. Protein disulfide isomerase, a multifunctional protein chaperone, shows copper-binding activity (2003), Biochem. Biophys. Res. Commun., 311, 405-414.
[Essex 1999] Essex, D.W.; Miller, A.; Swiatkowska, M.; Feinman, R.D. Protein disulfide isomerase catalyzes the formation of disulfide-linked complexes of vitronectin with thrombin-antithrombin (1999), Biochemistry, 38, 10398-10405.
[Sideraki 2000] Sideraki, V.; Gilbert, H.F. Mechanism of the antichaperone activity of protein disulfide isomerase: facilitated assembly of large, insoluble aggregates of denatured lysozyme and PDI (2000), Biochemistry, 39, 1180-1188.
[Essex 2001] Essex, D.W.; Li, M.; Miller, A.; Feinman, R.D. Protein disulfide isomerase and sulfhydryl-dependent pathways in platelet activation (2001), Biochemistry, 40, 6070-6075.
[Churchich 2000] Churchich, J.E.; Lee, K.S. A catalytic site of protein disulfide isomerase probed with adenosine-5'-triphosphate analogs (2000), Biochim. Biophys. Acta, 1479, 293-302.
[Sun 2000] Sun, X.X.; Dai, Y.; Liu, H.P.; Chen, S.M.; Wang, C.C. Contributions of protein disulfide isomerase domains to its chaperone activity (2000), Biochim. Biophys. Acta, 1481, 45-54.
[Katiyar 2001] Katiyar, S.; Till, E.A.; Lennarz, W.J. Studies on the function of yeast protein disulfide isomerase in renaturation of proteins (2001), Biochim. Biophys. Acta, 1548, 47-56.
[Mayumi 2000] Mayumi, S.; Azuma, A.; Kobayashi, H.; Sodeoka, M.; Yano, K.; Sugimoto, S.; Endo, Y.; Hashimoto, Y. Identification of protein disulfide isomerase as a phorbol ester-binding protein (2000), Biol. Pharm. Bull., 23, 1111-1113.
[Tsai 2001] Tsai, B.; Rodighiero, C.; Lencer, W.I.; Rapoport, T.A. Protein disulfide isomerase acts as a redox-dependent chaperone to unfold cholera toxin (2001), Cell, 104, 937-948.
[Lumb 2002] Lumb, R.A.; Bulleid, N.J. Is protein disulfide isomerase a redox-dependent molecular chaperone? (2002), EMBO J., 21, 6763-6770.
[Darby 1999] Darby, N.J.; van Straaten, M.; Penka, E.; Vincentelli, R.; Kemmink, J. Identifying and characterizing a second structural domain of protein disulfide isomerase (1999), FEBS Lett., 448, 167-172.
[Fujita 2001] Fujita, N.; Yoshida, M. Efficient folding of the insect neuropeptide eclosion hormone by protein disulfide isomerase (2001), J. Biochem., 130, 575-580.
[Horibe 2002] Horibe, T.; Yosho, C.; Okada, S.; Tsukamoto, M.; Nagai, H.; Hagiwara, Y.; Tujimoto, Y.; Kikuchi, M. The chaperone activity of protein disulfide isomerase is affected by cyclophilin B and cyclosporin A in vitro (2002), J. Biochem., 132, 401-407.
[Markus 1999] Markus, M.; Benezra, R. Two isoforms of protein disulfide isomerase alter the dimerization status of E2A proteins by a redox mechanism (1999), J. Biol. Chem., 274, 1040-1049.
[Lucero 1999] Lucero, H.A.; Kaminer, B. The role of calcium on the activity of ERcalcistorin/protein-disulfide isomerase and the significance of the C-terminal and its calcium binding. A comparison with mammalian protein-disulfide isomerase (1999), J. Biol. Chem., 274, 3243-3251.
[Cheung 1999] Cheung, P.Y.; Churchich, J.E. Recognition of protein substrates by protein-disulfide isomerase. A sequence of the b' domain responds to substrate binding (1999), J. Biol. Chem., 274, 32757-32761.
[Langenbach 1999] Langenbach, K.J.; Sottile, J. Identification of protein-disulfide isomerase activity in fibronectin (1999), J. Biol. Chem., 274, 7032-7038.
[Klappa 2000] Klappa, P.; Koivunen, P.; Pirneskoski, A.; Karvonen, P.; Ruddock, L.W.; Kivirikko, K.I.; Freedman, R.B. Mutations that destabilize the a' domain of human protein-disulfide isomerase indirectly affect peptide binding (2000), J. Biol. Chem., 275, 13213-13218.
[Shao 2000] Shao, F.; Bader, M.W.; Jakob, U.; Bardwell, J.C. DsbG, a protein disulfide isomerase with chaperone activity (2000), J. Biol. Chem., 275, 13349-13352.
[Nardai 2001] Nardai, G.; Braun, L.; Csala, M.; Mile, V.; Csermely, P.; Benedetti, A.; Mandl, J.; Banhegyi, G. Protein-disulfide isomerase- and protein thiol-dependent dehydroascorbate reduction and ascorbate accumulation in the lumen of the endoplasmic reticulum (2001), J. Biol. Chem., 276, 8825-8828.
[Winter 2002] Winter, J.; Klappa, P.; Freedman, R.B.; Lilie, H.; Rudolph, R. Catalytic activity and chaperone function of human protein-disulfide isomerase are required for the efficient refolding of proinsulin (2002), J. Biol. Chem., 277, 310-317.
[Gallina 2002] Gallina, A.; Hanley, T.M.; Mandel, R.; Trahey, M.; Broder, C.C.; Viglianti, G.A.; Ryser, H.J. Inhibitors of protein-disulfide isomerase prevent cleavage of disulfide bonds in receptor-bound glycoprotein 120 and prevent HIV-1 entry (2002), J. Biol. Chem., 277, 50579-50588.
[Alanen 2003] Alanen, H.I.; Williamson, R.A.; Howard, M.J.; Lappi, A.K.; Jaentti, H.P.; Rautio, S.M.; Kellokumpu, S.; Ruddock, L.W. Functional characterization of ERp18, a new endoplasmic reticulum-located thioredoxin superfamily member (2003), J. Biol. Chem., 278, 28912-28920.
[Barbouche 2003] Barbouche, R.; Miquelis, R.; Jones, I.M.; Fenouillet, E. Protein-disulfide isomerase-mediated reduction of two disulfide bonds of HIV envelope glycoprotein 120 occurs post-CXCR4 binding and is required for fusion (2003), J. Biol. Chem., 278, 3131-3136.
[Schwaller 2003] Schwaller, M.; Wilkinson, B.; Gilbert, H.F. Reduction-reoxidation cycles contribute to catalysis of disulfide isomerization by protein-disulfide isomerase (2003), J. Biol. Chem., 278, 7154-7159.
[Pirneskoski 2004] Pirneskoski, A.; Klappa, P.; Lobell, M.; Williamson, R.A.; Byrne, L.; Alanen, H.I.; Salo, K.E.; Kivirikko, K.I.; Freedman, R.B.; Ruddock, L.W. Molecular characterization of the principal substrate binding site of the ubiquitous folding catalyst protein disulfide isomerase (2004), J. Biol. Chem., 279, 10374-10381.
[Kemmink 1999] Kemmink, J.; Dijkstra, K.; Mariani, M.; Scheek, R.M.; Penka, E.; Nilges, M.; Darby, N.J. The structure in solution of the b domain of protein disulfide isomerase (1999), J. Biomol. NMR, 13, 357-368.
[VanderWaal 2002] VanderWaal, R.P.; Spitz, D.R.; Griffith, C.L.; Higashikubo, R.; Roti Roti, J.L. Evidence that protein disulfide isomerase (PDI) is involved in DNA-nuclear matrix anchoring (2002), J. Cell. Biochem., 85, 689-702.
[Westphal 1999] Westphal, V.; Darby, N.J.; Winther, J.R. Functional properties of the two redox-active sites in yeast protein disulfide isomerase in vitro and in vivo (1999), J. Mol. Biol., 286, 1229-1239.
[Shin 2000] Shin, H.C.; Scheraga, H.A. Catalysis of the oxidative folding of bovine pancreatic ribonuclease A by protein disulfide isomerase (2000), J. Mol. Biol., 300, 995-1003.
[Lappi 2003] Lappi, A.K.; Lensink, M.F.; Alanen, H.I.; Salo, K.E.H.; Lobell, M.; Juffer, A.H.; Ruddock, L.W. A conserved arginine plays a role in the catalytic cycle of the protein disulphide isomerases (2003), J. Mol. Biol., 335, 283-295.
[Wang 2002] Wang, C.C. Protein disulfide isomerase as an enzyme and a chaperone in protein folding (2002), Methods Enzymol., 348, 66-75.
[Ruoppolo 2003] Ruoppolo, M.; Orru, S.; Talamo, F.; Ljung, J.; Pirneskoski, A.; Kivirikko, K.I.; Marino, G.; Koivunen, P. Mutations in domain a' of protein disulfide isomerase affect the folding pathway of bovine pancreatic ribonuclease A (2003), Protein Sci., 12, 939-952.
[Banaszak 2004] Banaszak, K.; Mechin, I.; Frost, G.; Rypniewski, W. Structure of the reduced disulfide-bond isomerase DsbC from Escherichia coli (2004), Acta Crystallogr. Sect. D, 60, 1747-1752.
[Kimura 2004] Kimura, T.; Hosoda, Y.; Kitamura, Y.; Nakamura, H.; Horibe, T.; Kikuchi, M. Functional differences between human and yeast protein disulfide isomerase family proteins (2004), Biochem. Biophys. Res. Commun., 320, 359-365.
[Bellisola 2004] Bellisola, G.; Fracasso, G.; Ippoliti, R.; Menestrina, G.; Rosen, A.; Solda, S.; Udali, S.; Tomazzolli, R.; Tridente, G.; Colombatti, M. Reductive activation of ricin and ricin A-chain immunotoxins by protein disulfide isomerase and thioredoxin reductase (2004), Biochem. Pharmacol., 67, 1721-1731.
[Wilkinson 2004] Wilkinson, B.; Gilbert, H.F. Protein disulfide isomerase (2004), Biochim. Biophys. Acta, 1699, 35-44.
[Liu 2004] Liu, X.W.; Sok, D.E. Inactivation of protein disulfide isomerase by alkylators including alpha,beta-unsaturated aldehydes at low physiological pHs (2004), Biol. Chem., 385, 633-637.
[Tian 2006] Tian, G.; Xiang, S.; Noiva, R.; Lennarz, W.J.; Schindelin, H. The crystal structure of yeast protein disulfide isomerase suggests cooperativity between its active sites (2006), Cell, 124, 61-73.
[Pedone 2004] Pedone, E.; Ren, B.; Ladenstein, R.; Rossi, M.; Bartolucci, S. Functional properties of the protein disulfide oxidoreductase from the archaeon Pyrococcus furiosus: a member of a novel protein family related to protein disulfide-isomerase (2004), Eur. J. Biochem., 271, 3437-3448.
[Barnewitz 2004] Barnewitz, K.; Guo, C.; Sevvana, M.; Ma, Q.; Sheldrick, G.M.; S๖ling, H.D.; Ferrari, D.M. Mapping of a substrate binding site in the protein disulfide isomerase-related chaperone Wind based on protein function and crystal structure (2004), J. Biol. Chem., 279, 39829-39837.
[Tian 2004] Tian, R.; Li, S.J.; Wang, D.L.; Zhao, Z.; Liu, Y.; He, R.Q. The acidic C-terminal domain stabilizes the chaperone function of protein disulfide isomerase (2004), J. Biol. Chem., 279, 48830-48835.
[Xiao 2004] Xiao, R.; Wilkinson, B.; Solovyov, A.; Winther, J.R.; Holmgren, A.; Lundstrom-Ljung, J.; Gilbert, H.F. The contributions of protein disulfide isomerase and its homologues to oxidative protein folding in the yeast endoplasmic reticulum (2004), J. Biol. Chem., 279, 49780-49786.
[Berkmen 2005] Berkmen, M.; Boyd, D.; Beckwith, J. The nonconsecutive disulfide bond of Escherichia coli phytase (AppA) renders it dependent on the protein-disulfide isomerase, DsbC (2005), J. Biol. Chem., 280, 11387-11394.
[Wilkinson 2005] Wilkinson, B.; Xiao, R.; Gilbert, H.F. A structural disulfide of yeast protein-disulfide isomerase destabilizes the active site disulfide of the N-terminal thioredoxin domain (2005), J. Biol. Chem., 280, 11483-11487.
[Zhao 2005] Zhao, T.J.; Ou, W.B.; Xie, Q.; Liu, Y.; Yan, Y.B.; Zhou, H.M. Catalysis of creatine kinase refolding by protein disulfide isomerase involves disulfide cross-link and dimer to tetramer switch (2005), J. Biol. Chem., 280, 13470-13476.
[Heras 2004] Heras, B.; Edeling, M.A.; Schirra, H.J.; Raina, S.; Martin, J.L. Crystal structures of the DsbG disulfide isomerase reveal an unstable disulfide (2004), Proc. Natl. Acad. Sci. USA, 101, 8876-8881.
[Levitan 2005] Levitan, A.; Trebitsh, T.; Kiss, V.; Pereg, Y.; Dangoor, I.; Danon, A. Dual targeting of the protein disulfide isomerase RB60 to the chloroplast and the endoplasmic reticulum (2005), Proc. Natl. Acad. Sci. USA, 102, 6225-6230.
[Solovyov 2004] Solovyov, A.; Gilbert, H.F. Zinc-dependent dimerization of the folding catalyst, protein disulfide isomerase (2004), Protein Sci., 13, 1902-1907.
[Bell 2007] Bell, S.E.; Shah, C.M.; Gordge, M.P. Protein disulfide-isomerase mediates delivery of nitric oxide redox derivatives into platelets (2007), Biochem. J., 403, 283-288.
[Ado 2006] Ado, K.; Takeda, N.; Kikuchi, M.; Taniguchi, Y. The pressure effect on the structure and functions of protein disulfide isomerase (2006), Biochim. Biophys. Acta, 1764, 586-592.
[Conant 2007] Conant, C.G.; Stephens, R.S. Chlamydia attachment to mammalian cells requires protein disulfide isomerase (2007), Cell. Microbiol., 9, 222-232.
[Winter 2007] Winter, A.D.; McCormack, G.; Page, A.P. Protein disulfide isomerase activity is essential for viability and extracellular matrix formation in the nematode Caenorhabditis elegans (2007), Dev. Biol., 308, 449-461.
[Ellerman 2006] Ellerman, D.A.; Myles, D.G.; Primakoff, P. A role for sperm surface protein disulfide isomerase activity in gamete fusion: evidence for the participation of ERp57 (2006), Dev. Cell, 10, 831-837.
[Mueller 2008] Mueller, J.; Naguleswaran, A.; Mueller, N.; Hemphill, A. Neospora caninum: Functional inhibition of protein disulfide isomerase by the broad-spectrum anti-parasitic drug nitazoxanide and other thiazolides (2008), Exp. Parasitol., 118, 80-88.
[Gruber 2007] Gruber, C.W.; Cemazar, M.; Clark, R.J.; Horibe, T.; Renda, R.F.; Anderson, M.A.; Craik, D.J. A novel plant protein-disulfide isomerase involved in the oxidative folding of cystine knot defense proteins (2007), J. Biol. Chem., 282, 20435-20446.
[Versteeg 2007] Versteeg, H.H.; Ruf, W. Tissue factor coagulant function is enhanced by protein-disulfide isomerase independent of oxidoreductase activity (2007), J. Biol. Chem., 282, 25416-25424.
[Nohara 2007] Nohara, D.; Hizikata, H.; Asami, O. Enhancement of the activity of renatured lysozyme by protein disulfide isomerase (2007), J. Biosci. Bioeng., 104, 235-237.
[Schultz-Norton 2006] Schultz-Norton, J.R.; McDonald, W.H.; Yates, J.R.; Nardulli, A.M. Protein disulfide isomerase serves as a molecular chaperone to maintain estrogen receptor alpha structure and function (2006), Mol. Endocrinol., 20, 1982-1995.
[Alergand 2006] Alergand, T.; Peled-Zehavi, H.; Katz, Y.; Danon, A. The chloroplast protein disulfide isomerase RB60 reacts with a regulatory disulfide of the RNA-binding protein RB47 (2006), Plant Cell Physiol., 47, 540-548.
[Gruber 2006] Gruber, C.W.; Cemazar, M.; Heras, B.; Martin, J.L.; Craik, D.J. Protein disulfide isomerase: the structure of oxidative folding (2006), Trends Biochem. Sci., 31, 455-464.
[Appenzeller-Herzog 2008] Appenzeller-Herzog, C.; Ellgaard, L. In vivo reduction-oxidation state of protein disulfide isomerase: the two active sites independently occur in the reduced and oxidized forms (2008), Antioxid. Redox Signal., 10, 55-64.
[Rancy 2008] Rancy, P.C.; Thorpe, C. Oxidative protein folding in vitro: a study of the cooperation between quiescin-sulfhydryl oxidase and protein disulfide isomerase (2008), Biochemistry, 47, 12047-12056.
[Raturi 2008] Raturi, A.; Miersch, S.; Hudson, J.W.; Mutus, B. Platelet microparticle-associated protein disulfide isomerase promotes platelet aggregation and inactivates insulin (2008), Biochim. Biophys. Acta, 1778, 2790-2796.
[Lu 2008a] Lu, D.; Christopher, D.A. The effect of irradiance and redox-modifying reagents on the 52 kDa protein disulfide isomerase of Arabidopsis chloroplasts (2008), Biol. Plant., 52, 42-48.
[Gruber 2009] Gruber, C.W.; Cemazar, M.; Mechler, A.; Martin, L.L.; Craik, D.J. Biochemical and biophysical characterization of a novel plant protein disulfide isomerase (2009), Biopolymers, 92, 35-43.